Pathway figure: Delivery of glucose and ATP to hexokinase (HK) II bound to the outer mitochondrial membrane within a malignant cell and metabolic fates of the glucose-6-phosphate (G-6-P) formed
Paper: Hexokinase II: Cancer’s double-edged sword acting as both facilitator and gatekeeper of malignancy when bound to mitochondria. SP Mathupala, et al. Oncogene. ;25(34):4777-4786. PMC3385868, F1

Caption: Delivery of glucose and ATP to hexokinase (HK) II bound to the outer mitochondrial membrane within a malignant cell and metabolic fates of the glucose-6-phosphate (G-6-P) formed. Glucose brought across the plasma membrane by glucose transporters (1) is rapidly phosphorylated by HK II (5) bound to voltage-dependent anion channel (VDAC) (4) located on the outer mitochondrial membrane. The VDAC allows direct access to HK II of ATP generated by the ATP synthase (2) and transported across the inner-mitochondrial membrane by the adenine nucleotide translocator (3). To maintain the highly glycolytic metabolic flux of such malignant cells, the product G-6-P is rapidly distributed across key metabolic routes. The primary routes are (a) direct entry of the G-6-P into the pentose-phosphate shunt for biosynthesis of nucleic-acid precursors and (b) conversion of the G-6-P via the glycolytic pathway to pyruvate and lactic acid. Here, whereas the lactic acid is transported out on lactate transporters (6) to provide an unfavorable environment for surrounding normal cells, some pyruvate is directed to mitochondria via the pyruvate transporter (7), to provide substrates for the tri-carboxylic acid (TCA) cycle. Citrate produced by this cycle then exits the mitochondria on the citrate transporter (8) to help synthesize membrane components (phospholipids and cholesterol) that are essential for tumor proliferation.
